Negative regulation of the PI3K/AKT network
Signed pathway graph from Reactome. Organism: Homo sapiens.
Genes (4): AKT1, PTEN, THEM4, TRIB3

- H2O activates or gives rise to (+) PIP2; AKT1; phosphate
- AKT1 activates or gives rise to (+) AKT1; phosphate
- PIP3 activates or gives rise to (+) PIP2; phosphate
- PHLPP (Mn2+ cofactor) activates or gives rise to (+) phosphate
- PTEN (Mg2+ cofactor) activates or gives rise to (+) phosphate
- AKT:CTMP:TRB3 is a complex of AKT1, TRIB3, THEM4